NadQ regulon
Rhizobium sp. NGR234, RegPrecise 3

Biological process: NAD biosynthesis
Regulator family: NadQ
Regulator locus tag: NGR_c08530
Regulog: NadQ - Rhizobiales
Regulator type: Transcription factor
Regulation mode: repressor
Size: 3 genes in 1 operons
Method: comparative genomics reconstruction; positions are relative to the first gene's start codon

Regulated operons:
Operon nadA-nadB-nadC
  Site: TTATGCTCATATTGAGCATAA at -54 (score 6.8)
  nadA (NGR_c08490): Quinolinate synthetase (EC 4.1.99.-)
  nadB (NGR_c08500): L-aspartate oxidase (EC 1.4.3.16)
  nadC (NGR_c08510): Quinolinate phosphoribosyltransferase [decarboxylating] (EC 2.4.2.19)
